Reaction: UDP + Medicagenate-Monoglucosides = UDP-alpha-D-glucose + Medicagenic acid
Not balanced or not checked.
Compounds:
- UDP (MNXM1102128; chebi:58223), C9H11N2O12P2, charge -3, SMILES O=C1C=CN([C@@H]2O[C@H](COP(=O)([O-])OP(=O)([O-])[O-])[C@@H](O)[C@H]2O)C(=O)N1
- Medicagenate-Monoglucosides (MNXM19260; seedM:cpd27499), C6H11O6*, charge 0, SMILES [*]OC1O[C@@H](CO)[C@H](O)[C@@H](O)[C@@H]1O
- UDP-alpha-D-glucose (MNXM1364019; chebi:58885), C15H22N2O17P2, charge -2, SMILES O=C1C=CN([C@@H]2O[C@H](COP(=O)([O-])OP(=O)([O-])O[C@H]3O[C@H](CO)[C@@H](O)[C@H](O)[C@H]3O)[C@@H](O)[C@H]2O)C(=O)N1
- Medicagenic acid (MNXM732123; chebi:167977), C30H46O6, charge 0, SMILES CC1(C)CC[C@]2(C(=O)O)CC[C@]3(C)C(=CC[C@@H]4[C@@]5(C)C[C@H](O)[C@H](O)[C@@](C)(C(=O)O)[C@@H]5CC[C@]43C)[C@@H]2C1

The same reaction in each source database:
- ModelSEED: 2-beta,3-beta-Dihydroxyolean-12-ene-23,28-dioic acid + UDP-GLUCOSE = UDP + Medicagenate-Monoglucosides

Names: RXN-9035.c
EC numbers: 2.4.1.-
Source identifiers: ModelSEED rxn25318
MetaNetX MNXR177378
